# TAF10
Organism: Homo sapiens

Complexes listed under this subunit:
1. TAF10, TAF8 [PDB; PDB:4wv4]
2. ATXN7, SUPT3H, TAF5L, SUPT7L, TAF10, TAF12, SUPT20H, TADA1, TAF9B, TRRAP, TAF6L [PDB; PDB:7ktr]
3. TAF10, SETD7 [PDB; PDB:3m5a, PDB:4j83, PDB:3m59, PDB:3m53, PDB:3m54, PDB:3m58, PDB:4j7f, PDB:4j7i]
4. USP22-SAGA complex: TADA3, TAF10, ATXN7L3, TADA2B, KAT2A, TAF9B, USP22, TRRAP [CORUM; PMID 18206973]
5. F2Z2U4, ATXN7, SUPT3H, TAF5L, SUPT7L, TAF10, SF3B3, TAF12, SUPT20H, TADA1, SF3B5, TAF9B, TAF6L [PDB; PDB:7kts]